(R)-pantothenate biosynthesis in Enterobacter sp. (strain 638)

Class: Cofactor biosynthesis

Sub-pathway: (R)-pantoate from 3-methyl-2-oxobutanoate
Step 1 of 2: 3-methyl-2-oxobutanoate hydroxymethyltransferase, gene panB (Ent638_0681), UniProt A4W6N8, EC 2.1.2.11
  (6R)-5,10-methylene-5,6,7,8-tetrahydrofolate + 3-methyl-2-oxobutanoate + H2O = 2-dehydropantoate + (6S)-5,6,7,8-tetrahydrofolate [RHEA:11824]
  Cofactors: Mg(2+)
  Location: Cytoplasm
  Function: Catalyzes the reversible reaction in which hydroxymethyl group from 5,10-methylenetetrahydrofolate is transferred onto alpha-ketoisovalerate to form ketopantoate.
  Evidence for the pathway: by sequence model

Sub-pathway: beta-alanine from L-aspartate
Step 1 of 1: Aspartate 1-decarboxylase, gene panD (Ent638_0679), UniProt A4W6N6, EC 4.1.1.11
  L-aspartate + H(+) = beta-alanine + CO2 [RHEA:19497]
  Cofactors: pyruvate
  Location: Cytoplasm
  Evidence for the pathway: by sequence model

Sub-pathway: (R)-pantothenate from (R)-pantoate and beta-alanine
Step 1 of 1: Pantothenate synthetase, gene panC (Ent638_0680), UniProt A4W6N7, EC 6.3.2.1
  (R)-pantoate + beta-alanine + ATP = (R)-pantothenate + AMP + diphosphate + H(+) [RHEA:10912]
  Location: Cytoplasm
  Function: Catalyzes the condensation of pantoate with beta-alanine in an ATP-dependent reaction via a pantoyl-adenylate intermediate.
  Evidence for the pathway: by sequence model
